PGAM1 (phosphoglycerate mutase 1)
Homo sapiens, PhosphoSitePlus regulatory sites

Protein type: Carbohydrate Metabolism - glycolysis and gluconeogenesis; EC 3.1.3.13; EC 5.4.2.11; EC 5.4.2.4; Isomerase; Phosphatase (non-protein)
UniProt: P18669

Modified sites with a known effect (4):
- H11 phosphorylation: YKLVLIRhGESAWNL | domain His_Phos_1 | function: enzymatic activity, induced | process: cell growth, inhibited | note: PGMtide  (LIRHGE) promoted growth arrest of several tumor cell lines, but not in non-tumor cells or in the presence of pyruvate. | PMID 15181008; 8477721
- S23 phosphorylation: WNLENRFsGWYDADL | domain His_Phos_1 | function: enzymatic activity, inhibited | PMID 12189148
- Y92 phosphorylation: WRLNERHyGGLTGLN | domain His_Phos_1 | function: enzymatic activity, induced | PMID 27991922
- S118 phosphorylation: QVKIWRRsYDVPPPP | domain His_Phos_1 | function: enzymatic activity, inhibited | PMID 12189148
